Reaction: gamma-Hexachlorocyclohexane <-> HCl + gamma-Pentachlorocyclohexene (SABIO-RK)
Pathways: Chlorocyclohexane and chlorobenzene degradation; Metabolic pathways; Microbial metabolism in diverse environments
KEGG Reaction: R05386